KRABD2 (KRAB-A domain containing 2)
Signalling relations curated in SPIKE. Organism: Homo sapiens.

Upstream: ATM regulates (effect not stated) KRABD2 by phosphorylation [Matsuoka 2007, PMID 17525332]